enabled by MOR1 Scer
GO-CAM causal activity model. Organism: Saccharomyces cerevisiae S288C.
Gene products: MOR1

Activities:
1. activity of MOR1 [GO_REF:0000015]
   occurs in: cellular_component [GO_REF:0000015]
   part of: biological_process [GO_REF:0000015]